zolasartan + UDP-alpha-D-glucuronate = zolarsartan O-beta-D-glucuronoside + UDP
Rhea reaction RHEA:63732

Left side:
- zolasartan [zolasartan(2−)]: CHEBI:149524; formula C24H18BrClN6O3, charge -2; SMILES CCCCc1nc(Cl)c(C(=O)[O-])n1Cc1ccc2oc(-c3ccccc3-c3nnn[n-]3)c(Br)c2c1
- UDP-alpha-D-glucuronate [UDP-α-D-glucuronate(3−)]: CHEBI:58052; formula C15H19N2O18P2, charge -3; SMILES O=C([O-])[C@H]1O[C@H](OP(=O)([O-])OP(=O)([O-])OC[C@H]2O[C@@H](n3ccc(=O)[nH]c3=O)[C@H](O)[C@@H]2O)[C@H](O)[C@@H](O)[C@@H]1O
Right side:
- zolarsartan O-beta-D-glucuronoside [zolarsartan O-β-D-glucuronoside(2−)]: CHEBI:149526; formula C30H26BrClN6O9, charge -2; SMILES CCCCc1nc(Cl)c(C(=O)O[C@@H]2O[C@H](C(=O)[O-])[C@@H](O)[C@H](O)[C@H]2O)n1Cc1ccc2oc(-c3ccccc3-c3nnn[n-]3)c(Br)c2c1
- UDP [UDP(3−)]: CHEBI:58223; formula C9H11N2O12P2, charge -3; SMILES O=c1ccn([C@@H]2O[C@H](COP(=O)([O-])OP(=O)([O-])[O-])[C@@H](O)[C@H]2O)c(=O)[nH]1
Reaction SMILES (left to right): CCCCC1=NC(Cl)=C(C(=O)[O-])N1CC1=CC2=C(C=C1)O/C(C1=CC=CC=C1C1=NN=N[N-]1)=C\2Br.O=C1C=CN([C@@H]2O[C@H](COP(=O)([O-])OP(=O)([O-])O[C@H]3O[C@H](C(=O)[O-])[C@@H](O)[C@H](O)[C@H]3O)[C@@H](O)[C@H]2O)C(=O)N1>>CCCCC1=NC(Cl)=C(C(=O)O[C@@H]2O[C@H](C(=O)[O-])[C@@H](O)[C@H](O)[C@H]2O)N1CC1=CC2=C(C=C1)O/C(C1=CC=CC=C1C1=NN=N[N-]1)=C\2Br.O=C1C=CN([C@@H]2O[C@H](COP(=O)([O-])OP(=O)([O-])[O-])[C@@H](O)[C@H]2O)C(=O)N1
Status: approved, chemically balanced.
Gene Ontology function: GO:0015020 glucuronosyltransferase activity
Specific form of: alcohol glucuronate acceptor + UDP-alpha-D-glucuronate = a beta-D-glucuronoside + UDP + H(+) (RHEA:63692)

Enzymes curated in Swiss-Prot (2 proteins, 2 organisms):
- Homo sapiens (Human): UGT2B7, UDP-glucuronosyltransferase 2B7 (P16662; physiological direction left-to-right; experimental; PMID:18674515)
- Rattus norvegicus (Rat): Ugt2b7, UDP-glucuronosyltransferase 2B7 (Q62789; physiological direction left-to-right; by similarity)

Literature: PMID:18674515
